Operon: torI
Organism: Escherichia coli K-12 MG1655
Source: RegulonDB 14.5
Location: 2476310-2476510, forward strand
Promoter sequences: the transcription start is the capital letter

Genes in order:
1. torI (b4501): CPS-53 (KpLE1) prophage; prophage CPS-53 recombination directionality factor and response regulator inhibitor

Transcription units:
- torI; activated by Nac. Weak evidence.
